MDM1, Mdm1p (Saccharomyces cerevisiae S288c)

Lipid-related gene in the LIPID MAPS Proteome Database (LMP007269). Gene ID 854867. UniProt Q01846.

Synonyms: -
GO function: phosphatidylinositol-3-phosphate binding (IDA); structural constituent of cytoskeleton (TAS)
GO process: mitochondrion inheritance (IDA); mitochondrion organization (TAS); nuclear migration (TAS); termination of G-protein coupled receptor signaling pathway (IEA)
GO component: cytoplasm (TAS); intermediate filament (TAS)
Domains: PX-associated, sorting nexin 13; Phox homologous domain; Phox-associated domain; Regulat_G_prot_signal_superfam; Sorting nexin, C-terminal